# BMS-690514
Type: synthetic organic

Targets:
epidermal growth factor receptor [EGFR] (inhibitor, inhibition; pIC50 8.3; human; PMID 20166197)
erb-b2 receptor tyrosine kinase 2 [ERBB2] (inhibitor, inhibition; pIC50 7.7; human; PMID 20166197)
fms related receptor tyrosine kinase 3 [FLT3] (inhibitor, inhibition; pIC50 7.0; human; PMID 20166197)
kinase insert domain receptor [KDR] (inhibitor, inhibition; pIC50 7.3; human; PMID 20166197)